thiazole component of thiamine pyrophosphate biosynthesis III

Organisms with evidence: Arabidopsis thaliana
Source: PlantCyc 17.0

Identifier: PWY-6909
Pathway class: Thiazole Biosynthesis
Part of: superpathway of thiamine pyrophosphate biosynthesis III (eukaryotes)
Linked pathways: 4-methyl-5-(2-phosphooxyethyl)thiazole -> thiamine pyrophosphate biosynthesis IV (eukaryotes)
Expected taxonomic range: Fungi; Alveolata; Viridiplantae
References: PMID 8790291, 18652458, 22031445, 15326535, 7941734, 11575719, 17611796

Summary:
General Background Thiamin diphosphate, also known as vitamin B1, is known to play a fundamental role in energy metabolism. It is an essential cofactor for a variety of enzymes such as transketolase, pyruvate dehydrogenase, pyruvate decarboxylase, and α-ketoglutarate dehydrogenase [PMID 15326535]. Its discovery followed from the original early research on the anti-beriberi factor found in rice bran. Beriberi, a neurological disease, was particularly prevalent in Asia, where the refining of rice resulted in the removal of the thiamin-containing husk. Thiamin is synthesized de novo by microorganisms, plants and some lower eukaryotes (e.g. Plasmodium), but not by higher eukaryotes, which must obtain it through their diet. About This Pathway Thiamin phosphate is formed by the coupling of two moieties, the pyrimidine 4-amino-2-methyl-5-(diphosphomethyl)pyrimidine and the thiazole 4-methyl-5-(2-phosphooxyethyl)thiazole, which are produced by two different pathways. This pathway describes the formation of the thiazole moiety in eukaryotes. Genetic studies in Saccharomyces cerevisiae have demonstrated that THI4 is the only gene required for thiamin thiazole formation [PMID 7941734]. The donor of the sulfur incorporated in adenylated thiazole was elusive for a long time. It has been shown that THI4 promotes a very unusual chemical reaction in which it acts as a co-substrate and supplies the sulfur through an iron-dependent transfer from an internal cysteine amino acid residue (Cys-205) to the reaction product. The reaction converts Cys-205 to 2-aminoprop-2-enoate and renders THI4 inactive. Hence, THI4 represents a single-turnover (suicide) enzyme [PMID 22031445]. Insofar THI4 resembles another single-turnover enzyme, i.e. 4-amino-2-methyl-5-phosphomethylpyrimidine synthase (THI5) which is involved in the pyrimidine moiety formation in Saccharomyces cerevisiae (see 4-amino-2-methyl-5-diphosphomethylpyrimidine biosynthesis (yeast)). The protein, overexpressed in Escherichia coli, copurified with its product (adenylated thiazole) and two additional adenylated intermediates that shed light on its complex mechanism [PMID 18652458]. Similarly, in the plant Arabidopsis thaliana the multifunctional protein THI1 is sufficient for thiazole production. While it has been shown that NAD and glycine are substrates for the enzyme, the exact source of sulfur for THI1 is still not known. The THI1 protein localizes to the chloroplasts, suggesting that this part of the pathway occurs in this organelle [PMID 11575719, 18048325, 17174261, 18332905]. However, THI1 can also localize to the mitochondria [PMID 11575719], and the downstream TPK1 and TPK2 enzymes are both cytosolic in Arabidopsis [PMID 17611796], suggesting that intermediates in the vitamin B1 biosynthesis pathway may need to be transported out of organelles for thiamine diphosphate synthesis to be completed.

Steps:
1. glycine + a [protein]-L-cysteine + NAD+ => ADP-5-ethyl-4-methylthiazole-2-carboxylate + nicotinamide + a [protein]-2-aminoprop-2-enoate + 3 H2O + 2 H+ (EC 2.4.2.60; RXNQT-4300)
   no enzyme is linked to this step in the database
2. ADP-5-ethyl-4-methylthiazole-2-carboxylate + H2O => AMP + 4-methyl-5-(2-phosphooxyethyl)thiazole + CO2 + H+ (RXNQT-4301)
   no enzyme is linked to this step in the database
